Pathway figure: Beta-Thalassemia and Polycythemia vera: targeting chronic stress erythropoiesis
Paper: β-Thalassemia and Polycythemia vera: targeting chronic stress erythropoiesis. Bart J. Crielaard, et al. Int J Biochem Cell Biol. ;51:89-92. PMC4083841, F1a
Text mining of the figure suggests these Homo sapiens genes: EPOR, JAK2, STAT5A, STAT5B, WNT2, EPO, TIMP1, EPX, SOAT1, STAT1, STAT2, STAT3, STAT4, STAT6

Caption: Cellular mechanisms regulating steady-state and (chronic) stress erythropoiesis. In steady-state erythropoiesis, erythroid proliferation, differentiation and survival is primarily dependent on EpoR/Jak2/Stat5 signaling and iron-dependent IRE/IRP modulation (A). In (chronic) stress erythropoiesis, the expansion of stress erythroid progenitors is regulated by several other mechanisms in addition to the EpoR/Jak2/Stat5 pathway. This includes BMP4 signaling through SMAD4 and SCF/c-kit signaling through Akt/Erk, which are both dependent on oxygenation, possibly via HIFs; pIgA1-mediated transferrin receptor 1 (TfR1) activation which stimulates Akt/Erk and potentiates EpoR/Stat5 signaling; glucocorticoid receptor (GR) signaling via ZFP36L2; and the desert Hedgehog (Dhh) pathway, which inhibits the response. Moreover, there is a regulating role of the microenvironment through Notch2 signaling, which stimulates switching of early progenitors towards the erythroid lineage, as well as macrophage-associated regulation, which stimulate erythropoiesis through a currently unknown mechanism (B).
